Guanosine Diphosphate Fucose
Mus musculus, Comparative Toxicogenomics Database, MeSH D006154

Effects on cell and tissue processes:
- [1,3-butadiene affects carbohydrate metabolic process] which results in increased abundance of Guanosine Diphosphate Fucose, in Lung (PMID 34648870)
